Caption: Schematic representation of MGDAG and PIM pathway for lipoglycan synthesis in Corynebacterianae
Paper: Structural characterization and functional properties of a novel lipomannan variant isolated from a Corynebacterium glutamicum pimB′ mutant. Arun K. Mishra, et al. Antonie Van Leeuwenhoek. 2008 Aug;94(2):277-287. PMC2480597, F1
Pathway figure: Schematic representation of MGDAG and PIM pathway for lipoglycan synthesis in Corynebacterianae
